Scavenger receptor class B member 1 (gene SCARB1, UniProt O18824, BMDBP02134)

Organism: Bos taurus
Type: enzyme
General function: Involved in receptor activity
Specific function: Receptor for different ligands such as phospholipids, cholesterol ester, lipoproteins, phosphatidylserine and apoptotic cells. Receptor for HDL, mediating selective uptake of cholesteryl ether and HDL-dependent cholesterol efflux. Also facilitates the flux of free and esterified cholesterol between the cell surface and apoB-containing lipoproteins and modified lipoproteins, although less efficiently than HDL. May be involved in the phagocytosis of apoptotic cells, via its phosphatidylserine binding activity.

Associated metabolites:
Cholesterol